Infection dynamics in HIV-specific CD4 T cells: Does a CD4 T cell boost benefit the host or the virus? (CellML model, repository ModelEngineering/ExplorerSB)

Publication: PMID 17379260

This CellML model is known to run in both PCEnv and COR to recreate the published results. The units have been checked and they are consistent. The published paper contains four different mathematical models. This particular CellML model represents the third model - which includes a description of the infectious spread of the virus amongst CD4+ T cells and incorporates alternative target cells which are do not react against HIV, such as T cells with other specificities and antigen presenting cells.
ABSTRACT: Recent experimental data have shown that HIV-specific CD4 T cells provide a very important target for HIV replication. We use mathematical models to explore the effect of specific CD4 T cell infection on the dynamics of virus spread and immune responses. Infected CD4 T cells can provide antigen for their own stimulation. We show that such autocatalytic cell division can significantly enhance virus spread, and can also provide an additional reservoir for virus persistence during anti-viral drug therapy. In addition, the initial number of HIV-specific CD4 T cells is an important determinant of acute infection dynamics. A high initial number of HIV-specific CD4 T cells can lead to a sudden and fast drop of the population of HIV-specific CD4 T cells which results quickly in their extinction. On the other hand, a low initial number of HIV-specific CD4 T cells can lead to a prolonged persistence of HIV-specific CD4 T cell help at higher levels. The model suggests that boosting the population of HIV-specific CD4 T cells can increase the amount of virus-induced immune impairment, lead to less efficient anti-viral effector responses, and thus speed up disease progression, especially if effector responses such as CTL have not been sufficiently boosted at the same time.
The original paper reference is cited below:
Infection dynamics in HIV-specific CD4 T cells: Does a CD4 T cell boost benefit the host or the virus?, Dominik Wodarz and Dean H. Hamer, 2007, Mathematical Biosciences PubMed ID: 17379260

Component T
  values: T = 1000
  d(T)/dtime = lambda - (delta * T + gamma * T * v)
Component I
  values: I = 0.0001
  d(I)/dtime = gamma * T * v - alpha * I
Component x
  values: x = 10
  d(x)/dtime = r * x * v * (1 - (x + y) / k) - (d * x + beta * x * v)
Component y
  values: y = 0
  d(y)/dtime = beta * x * v + r * y * v * (1 - (x + y) / k) - a * y
Component v
  values: v = 0.0001
  d(v)/dtime = eta * (y + I) - u * v
Component model_parameters
  values: r = 1 first order rate constant, k = 10, d = 0.001 first order rate constant, beta = 0.3 first order rate constant, a = 0.2 first order rate constant, eta = 1 first order rate constant, u = 1 first order rate constant, alpha = 0.2 first order rate constant, gamma = 0.005 first order rate constant, delta = 0.01 first order rate constant, lambda = 1 first order rate constant